MNXR103060: Pyruvate synthase

Reaction: acetyl-CoA + CO2 + Ferredoxin (reduced form 4:2) = Ferredoxin (oxidized form 4:2) + pyruvate + CoA
Not balanced or not checked.
Compounds:
- acetyl-CoA (MNXM1104266; chebi:57288), C23H34N7O17P3S, charge -4, SMILES CC(=O)SCCNC(=O)CCNC(=O)[C@H](O)C(C)(C)COP(=O)([O-])OP(=O)([O-])OC[C@H]1O[C@@H](N2C=NC3=C2N=CN=C3N)[C@H](O)[C@@H]1OP(=O)([O-])[O-]
- CO2 (MNXM13; chebi:16526), CO2, charge 0, SMILES O=C=O
- Ferredoxin (reduced form 4:2) (MNXM145542; biggM:fdxr_42)
- Ferredoxin (oxidized form 4:2) (MNXM145541; biggM:fdxo_42)
- pyruvate (MNXM23; chebi:15361), C3H3O3, charge -1, SMILES CC(=O)C(=O)[O-]
- CoA (MNXM727276; chebi:57287), C21H32N7O16P3S, charge -4, SMILES CC(C)(COP(=O)([O-])OP(=O)([O-])OC[C@H]1O[C@@H](N2C=NC3=C2N=CN=C3N)[C@H](O)[C@@H]1OP(=O)([O-])[O-])[C@@H](O)C(=O)NCCC(=O)NCCS

The same reaction in each source database:
- BiGG POR (Pyruvate synthase): Acetyl-CoA + CO2 CO2 + H+ + Ferredoxin (reduced form 4:2) = Coenzyme A + Pyruvate + Ferredoxin (oxidized form 4:2)
